Mechanism and pathway of RA bone destruction induced by hypoxic microenvironment
The role of hypoxic microenvironment in rheumatoid arthritis. Qiu-han Zheng, et al. Front Immunol. 2025;16(NA). PMC12399647, F6

The mechanism and pathway of RA bone destruction induced by hypoxic microenvironment. Created with figdraw.com

Possible Homo sapiens genes, matched automatically to the figure's text: ANGPTL4, ADAMTS4, JAK1, STAT3, CTNNB1
